CCS (copper chaperone for superoxide dismutase)
Signalling relations curated in SPIKE. Organism: Homo sapiens.

Interacts with: PDLIM5 (IP) [PMID 16713569]